# glycosaminoglycan galactosyltransferase
EC 2.4.1.74
Class: Transferases > Glycosyltransferases > Hexosyltransferases
Systematic name: UDP-alpha-D-galactose:glycosaminoglycan D-galactosyltransferase
Also called: uridine diphosphogalactose-mucopolysaccharide galactosyltransferase; UDP-galactose:glycosaminoglycan D-galactosyltransferase

## Reaction
- UDP-alpha-D-galactose + glycosaminoglycan = UDP + D-galactosylglycosaminoglycan

## Reactions in KEGG
- UDP-alpha-D-galactose + Glycosaminoglycan <=> UDP + D-Galactosylglycosaminoglycan (R03981)

## Substrates
- UDP-alpha-D-galactose; glycosaminoglycan

## Products
- UDP; D-galactosylglycosaminoglycan

## Comment
- Involved in the biosynthesis of galactose-containing glycosaminoglycan of the ameboid protozoan Dictyostelium discoideum.

## History
- EC 2.4.1.74 created 1972, modified 1980

## References
- SUSSMAN M and OSBORN MJ. UDP-GALACTOSE POLYSACCHARIDE TRANSFERASE IN THE CELLULAR SLIME MOLD, DICTYOSTELIUM DISCOIDEUM: APPEARANCE AND DISAPPEARANCE OF ACTIVITY DURING CELL DIFFERENTIATION. Proc Natl Acad Sci U S A 52:81-7 (1964) PMID:14192661
